Chronic hyperglycemia impairment of neuron function
Homo sapiens pathway, WikiPathways WP5283
Classified as: disease pathway; neuron; brain small vessel disease; hyperglycemia; diabetic neuropathy

Chronic excess of glucose (chronic hyperglycemia) impairs neuron function via the polyol pathway, causing ROS and RNS eventually. These activate nuclear transcription factors that increase the expression of ion channel transducers TRP and NaV and impairs their capacity to self-repair. Meanwhile, microglia-released cytokines, ATP, BDNF, and NO stimulate GPCR and tyrosine kinase receptors. This causes a signaling cascade leading to the phosphorylation of TRP and NaV channels, further distorting normal biology.

This pathway diagram based on this figure.

Steps of the pathway (the order is not curated; it follows the arrows of the diagram):
1. Protein kinases leads to [Sensitization and hyperexcitation]
2. BDNF binds BDNFR
3. BDNFR leads to [Sensitization and hyperexcitation]
4. NO leads to [Sensitization and hyperexcitation]
5. TRPV1 leads to Ca²⁺
6. Ca²⁺ leads to PKC
7. PKC leads to Na⁺/K⁺-ATPase
8. TRPA1 leads to Ca²⁺
9. NMDA leads to Ca²⁺
10. Nav1.6 (SCN8A) leads to Na⁺
11. Na⁺ leads to [Sensitization and hyperexcitation]
12. Nav1.7 (SCN9A) leads to Na⁺
13. Nav1.8 (SCN10A) leads to Na⁺
14. Cytokines leads to TKR (TKTL1)
15. TKR (TKTL1) leads to Protein kinases (with GPCR)
16. PGE2 leads to GPCR
17. K⁺ -- K⁺ (catalysed by Na⁺/K⁺-ATPase)
18. K⁺ -- K⁺
19. K⁺ leads to [Sensitization and hyperexcitation]
20. K⁺ leads to Ion imbalance
21. Ion imbalance inhibits mitochondria
22. mitochondria leads to [Protein synthesis]
23. mitochondria leads to AGE
24. mitochondria leads to (ATP, e⁻)
25. [Protein synthesis] leads to [Sensitization and hyperexcitation]
26. [Protein synthesis] inhibits SNAP proteins
27. AGE leads to RAGE (AGER) [nucleus] (PMID 11724915)
28. Na⁺ -- Na⁺ (catalysed by Na⁺/K⁺-ATPase)
29. ADP leads to mitochondria
30. Glucose -- Glucose
31. Glucose -- Glucose (catalysed by (Glut-1 (SLC2A1), Glut-3 (SLC2A3)))
32. Glucose leads to mitochondria
33. Glucose + NADPH is converted to Sorbitol + NADP (catalysed by Aldose reductase)
34. Glucose leads to NADPH oxidase
35. Sorbitol + NAD is converted to Fructose + NADH (catalysed by Sorbitol dehydrogenase (SORD); Rhea 33033)
36. Fructose leads to AGE
37. AGE leads to nucleus
38. nucleus leads to [Protein synthesis]
39. nucleus leads to MMP
40. NADPH oxidase leads to ROS
41. ROS leads to NO
42. NO leads to NRS
43. NRS leads to nucleus
44. ROS leads to O²⁻ radical
45. O²⁻ radical -- O²⁻ radical
46. O²⁻ radical leads to ROS (also taking part, side not shown in the drawing: e⁻)
47. INOS (NOS2) leads to NO
48. INOS (NOS2) leads to [Urea cycle] (dashed line)

Gene products (46): PRKCQ, PRKCZ, MMP7, MMP28, PRKCD, MMP15, MMP16, PRKCH, PRKCI, PRKCE, MMP3, MMP23B, MMP20, PRKCG, MMP1, MMP2, SNAP25, MMP10, MMP11, PRKD3, PRKCA, MMP8, MMP9, MMP13, PRKCB, MMP12, MMP24, MMP21, MMP14, MMP25, MMP19, MMP27, MMP17, TKTL1, SORD, AGER, C3, SLC2A1, TRPV1, BDNF, SLC2A3, NOS2, TRPA1, SCN8A, SCN9A, SCN10A

Small molecules: NAD (Wikidata Q12499775), NADP (Wikidata Q26987754), PGE2 (Wikidata Q416554), O²⁻ radical (ChEBI 61073), Sorbitol (Wikidata Q245280), ADP (Wikidata Q185253), NADPH (Wikidata Q26841327), Na⁺ (Wikidata Q31541104), AGE (ChEBI 84123), ATP (Wikidata Q80863), NADH (Wikidata Q26987453), Fructose (Wikidata Q61738075), Glucose (Wikidata Q37525), ROS (ChEBI 26523), Ca²⁺ (ChEBI 29108), K⁺ (ChEBI 29103), e⁻ (ChEBI 10545), NO (ChEBI 16480), NRS

Linked pathways: ETC; DNA; Sensitization and hyperexcitation; Urea cycle; BDNF-TrkB signaling; Protein synthesis
Diagram labels: Legend; From glia; Growth cone; Blood vessel; Excessive glucose; Neuron; Microangiopathy
Notes on components:
- [ETC]: Assumed to mean 'Electron Transport Chain'
- PKC: Assumed to represent Protein kinase C, a family of protein kinases.
- Na⁺/K⁺-ATPase: aka sodium–potassium pump
- TKR (TKTL1): Also known as TKTL1
- TRPV1: AKA transient receptor potential vannilloid-1
- NRS: Probably Nitrate reductases (NRs); in publication [PMID: 30766472] mentioned as "iNOS-NO-NRS axis, activated microglia are a major source of free radicals in the spinal cords of animals with DPN"; might need to be captured as a Protein, EC code: 1.7.99.4
- INOS (NOS2): Assumed to represent one of the nitric oxide sunthases (due to connection to NO metabolite); the xNOS family of enzymes catalyzes the production of nitric oxide from L-arginine. Publication [PMID: 30766472] states :"Nitric oxide (NO) is a potent vasoactive gas formed by three nitric oxide synthase (NOS) isoenzymes: neuronal (nNOS), endothelial (eNOS), and inducible (iNOS)"
- TRPA1: AKA transient receptor potential ankyrin-1
- NMDA: "increasing N-Methyl-D-Aspartate receptor (NMDAR) phosphorylation reduces its endogenous blockade by magnesium, thereby enhancing calcium (Ca+2) and sodium (Na+) influx" [PMID: 30766472]. Receptor exist in 8 variants.
- BDNFR: receptor, not specified in publication [PMID: 30766472] which specific one. "BDNF binds at least two receptors on the surface of cells that are capable of responding to this growth factor, TrkB (pronounced "Track B") and the LNGFR (for low-affinity nerve growth factor receptor, also known as p75).[26] It may also modulate the activity of various neurotransmitter receptors, including the Alpha-7 nicotinic receptor." Source: https://en.wikipedia.org/wiki/Brain-derived_neurotrophic_factor .
Literature for components:
- AGE: PMID 32256950, 25920350
- NMDA: PMID 30766472
References:
- King RH (2001) The role of glycation in the pathogenesis of diabetic polyneuropathy. Mol Pathol. PMID 11724915
- Perrone A et al. (2020) Advanced Glycation End Products (AGEs): Biochemistry, Signaling, Analytical Methods, and Epigenetic Effects. Oxid Med Cell Longev. PMID 32256950
- Rajchgot T et al. (2019) Neurons and Microglia; A Sickly-Sweet Duo in Diabetic Pain Neuropathy. Front Neurosci. PMID 30766472
- Turner DP (2015) Advanced glycation end-products: a biological consequence of lifestyle contributing to cancer disparity. Cancer Res. PMID 25920350